Organism: Homo sapiens

Steps in order:

(1) RUNX1 binds PAX5 (BSAP)
The RUNX1:CBFB complex binds to PAX5, also known as BSAP (B-cell specific activating protein). The interaction involves the runt domain of RUNX1 and the paired DNA-binding domain of PAX5 (Libermann et al. 1999).
Equation: RUNX1:CBFB + PAX5 → RUNX1:CBFB:PAX5
Compartment: nucleoplasm
Where:
  RUNX1:CBFB = complex of RUNX1, CBFB
  RUNX1:CBFB:PAX5 = complex of RUNX1:CBFB, PAX5
Evidence (PubMed): 10455134
Follows, from another pathway: CBFB binds RUNX1
Followed by: step 3

(2) RUNX1 binds ELF2
The RUNX1:CBFB complex binds to ELF2 (NERF), a member of the ETS family of transcription factors. The interaction involves a basic amino acid region upstream of the ETS domain of ELF2 and the runt domain of RUNX1 (Cho et al. 2004).
Equation: RUNX1:CBFB + ELF2 → RUNX1:CBFB:ELF2
Compartment: nucleoplasm
Where:
  RUNX1:CBFB:ELF2 = complex of RUNX1:CBFB, ELF2
Evidence (PubMed): 14970218
Follows, from another pathway: CBFB binds RUNX1
Followed by: step 3

(3) RUNX1 and ELF1, ELF2 or PAX5 bind the BLK gene promoter
The RUNX1 response element in the promoter of the BLK gene, encoding B cell tyrosine kinase BLK, is adjacent to the ETS response element as well as the PAX5 (BSAP) response element. The RUNX1:CBFB complex can bind to the ETS family transcription factors ELF1 or ELF2, and this complex can bind to RUNX1 and ETS response elements in the BLK promoter (Cho et al. 2004). RUNX1 can also form a complex with PAX5 (BSAP), and this complex can bind to RUNX1 and PAX5 response elements in the BLK promoter (Libermann et al. 1999). It is not known whether a larger complex, consisting of ELF1 or ELF2, the RUNX1:CBFB complex and PAX5 is formed and if ELF1/ELF2, RUNX1 and PAX5 can simultaneously reside at the BLK promoter. PAX5 is known to contain and ETS binding region and it is possible that it can, through this region, interact with ELF1 and ELF2 (Cho et al. 2004).
Equation: BLK gene + RUNX1:CBFB:ELF1,RUNX1:CBFB:ELF2,RUNX1:CBFB:PAX5 → RUNX1:CBFB:ELF,ELF2,PAX5:BLK gene
Compartment: nucleoplasm
Where:
  RUNX1:CBFB:ELF1,RUNX1:CBFB:ELF2,RUNX1:CBFB:PAX5 = any of RUNX1:CBFB:ELF1, RUNX1:CBFB:ELF2, RUNX1:CBFB:PAX5
  RUNX1:CBFB:ELF1 = complex of ELF1, RUNX1:CBFB
  RUNX1:CBFB:ELF,ELF2,PAX5:BLK gene = complex of BLK gene, RUNX1:CBFB:ELF1,RUNX1:CBFB:ELF2,RUNX1:CBFB:PAX5
Evidence (PubMed): 14970218, 10207087, 10455134
Follows, from another pathway: RUNX1 binds ELF1
Followed by: step 4

(4) BLK gene expression is stimulated by the complex of RUNX1 and ELF1, ELF2 or PAX5
Binding of RUNX1 in complex with ELF1, ELF2 or PAX5 (BSAP) to the BLK gene promoter stimulates BLK transcription. The BLK gene encodes B-cell specific tyrosine kinase BLK (B lymphocyte kinase) involved in B cell receptor (BCR) signaling and B cell development and differentiation (Libermann et al. 1999, Cho et al. 2004).
Equation: BLK gene [nucleoplasm] → BLK [cytosol]
Positive regulators: RUNX1:CBFB:ELF,ELF2,PAX5:BLK gene [nucleoplasm] (active unit: RUNX1:CBFB:ELF1,RUNX1:CBFB:ELF2,RUNX1:CBFB:PAX5)
Evidence (PubMed): 14970218, 10455134

Members (6): BLK, CBFB, ELF1, ELF2, PAX5, RUNX1

Name of the pathway: RUNX1 regulates transcription of genes involved in BCR signaling
Reactome R-HSA-8939245; GO: regulation of B cell receptor signaling pathway (GO:0050855)

Parent pathway: Transcriptional regulation by RUNX1

The RUNX1:CBFB complex, in association with transcription co-factors ELF1 (MEF), ELF2 (NERF2) or PAX5 (BSAP) stimulates transcription of the BLK gene, encoding a B-cell specific tyrosine kinase involved in B cell receptor (BCR) signaling, B cell development and differentiation (Libermann et al. 1999, Cho et al. 2004).
Evidence (PubMed): 14970218, 10455134